Caption: Applications of mechanotransduction. a) Shockwaves induce hyperpolarization of the cell membrane with subsequent induction of the osteogenic growth factor, transforming growth factor beta-1 (TGF-β1), as well as synthesizing oxygen free radicals. b) Vibrations and nanovibrations enhance the oscillatory fluid flow in the interstitial fluid of the lacuno-canalicular (LC) network, increasing the fluid shear forces that stimulate integrin receptors. Upregulation of integrin activity stimulates Sonic Hedgehog pathways and Rho A pathways leading to upregulation of osteopontin (OPN), osteocalcin (OCN), osteonectin (ONN), and Osterix (OSX) proteins. c) Electrical stimulation can increase the influx of calcium through voltage-gated ion channels, modulating calmodulin kinase (CAMK) pathways leading to increased expression of the osteogenic gene Runx2 and OSX. d) Ultrasound waves enhance integrin receptor activity, stimulating cyclo-oxygenase-2 (COX-2) pathway synthesis via protein kinase B (AKT), focal adhesion kinase (FAK), and extracellular-signal related kinase (ERK) pathways. This leads to the upregulation of osteocalcin, bone sialoprotein and insulin growth factor. RhoA, Ras homolog family member A.
Paper: Mechanotransduction in osteogenesis. Sarah Stewart, et al. Bone Joint Res. 2020 Jan;9(1):1-14. PMC7229304, F5
Pathway figure: Applications of mechanotransduction
